Pathway figure: Our mechanistic model
Paper: Melatonin ameliorates necrotizing enterocolitis by preventing Th17/Treg imbalance through activation of the AMPK/SIRT1 pathway. Fei Ma, et al. Theranostics. 2020;10(17):7730-7746. PMC7359097, F9
Automatic matches of the figure's words to Homo sapiens gene names (unchecked): STAT5A, STAT5B, STAT3, SIRT1, PRKAG2, PRKAA1, PRKAA2, PRKAB1, PRKAB2, PRKAG1, PRKAG3, IL17A, TGFB1, TGFB2, TGFB3

Caption: Schematic of our mechanistic model. Schematic model illustrating the therapeutic effect of melatonin in a neonatal mouse model of necrotizing enterocolitis. The therapeutic effect of melatonin is Th17/Treg balance-dependent. Melatonin blocks Th17 cell- and promotes Treg cell-differentiation. Melatonin augments AMPK/SIRT1 signaling to promote Treg cell-differentiation.
